A KEGG ortholog group

## Functional classification
* KEGG Orthology (KO) > Brite Hierarchies > Protein families: signaling and cellular processes > Transporters
* Transporters > Other transporters > Electrochemical potential-driven transporters

The ortholog described above: nucleoside transport protein
KEGG ortholog K11535
Symbol: nupC

## Genes in model organisms
* Escherichia coli K-12 MG1655: nupC
* Bacillus subtilis subsp. subtilis 168: nupC

## Cross-references
* COG: COG1972
* GO: 0005415
* TC: 2.A.41.1

## References
* Patching SG et al. The nucleoside transport proteins, NupC and NupG, from Escherichia coli: specific structural motifs necessary for the binding of ligands. Org Biomol Chem 3:462-70 (2005) doi:10.1039/b414739a
